Trimetrexate
Homo sapiens, Comparative Toxicogenomics Database, MeSH D016597

Interactions in context:
- DHFR protein polymorphism results in decreased susceptibility to Trimetrexate (PMID 12872145)
- KRAS gene mutant form results in increased susceptibility to Trimetrexate (PMID 24688052)
